Caption: The biosynthetic pathway for fumiquinazoline D.
Paper: Advances in Aspergillus secondary metabolite research in the post-genomic era. James F. Sanchez, et al. Nat Prod Rep. ;29(3):351-371. PMC4568942, S7
Pathway figure: The biosynthetic pathway for fumiquinazoline D
